Organism: Homo sapiens
Source: Wang, function

Members (8):
BAD, BAK1, BAX, BCL2, BCL2L1, BCL2L11, BID, BIK

Category: Bcl2Family